Pathway figure: Possible mechanism of action of metformin and everolimus in QGP-1 and H727 cells
Paper: Metformin and Everolimus: A Promising Combination for Neuroendocrine Tumors Treatment. Eleonora Vitali, et al. Cancers (Basel). 2020 Aug;12(8):2143. PMC7464161, Figure 8
Text mining of the figure suggests these Homo sapiens genes: IGF1, IRS1, TSC1, TSC2, AIP, MTOR

Caption: Schematic representation of the possible mechanism of action of metformin and everolimus in QGP-1 and H727 cells. Metformin acts via 5′-AMP-activated protein kinase (AMPK) dependent or independent pathways, leading to mTORC1 complex inhibition. Everolimus inhibits mTOR phosphorylation, but its long-term use is limited by the development of resistance, probably due to the activation of Akt signaling. The combination of metformin and everolimus induces a more potent blockade of mTOR and potentially counteracts the resistance mechanisms triggered by everolimus. (A) In QGP-1 cells metformin did not affect Akt phosphorylation, probably acting through the AIP pathway to decrease mTOR phosphorylation. (B) In H727 cells, metformin decreases Akt phosphorylation to suppress mTOR phosphorylation.
